Organism: Homo sapiens
Source: CollecTRI2
Regulator class: candidate transcription cofactor
Content: signed links from curated resources and from text mining of abstracts (ExTRI2); counts in brackets are statements of an increase or a decrease

Activated targets (6):
- BCL6 (BCL6 transcription repressor): ExTRI2 (2 up, 0 down); PMID 31586036
- EGR1 (early growth response 1): ExTRI2; PMID 36240645
- JCHAIN (joining chain of multimeric IgA and IgM): ExTRI2; PMID 19735751, 17015728
- KMT5A (lysine methyltransferase 5A): ExTRI2; PMID 23478445
- RGL2 (ral guanine nucleotide dissociation stimulator like 2): ExTRI2; PMID 29462139
- VAMP3 (vesicle associated membrane protein 3): ExTRI2; PMID 36245126

Repressed targets (7):
- BNIP3 (BCL2 interacting protein 3): ExTRI2; PMID 37876279
- BNIP3L (BCL2 interacting protein 3 like): ExTRI2; PMID 37876279
- CDKN1A (cyclin dependent kinase inhibitor 1A): ExTRI2; PMID 23478445
- DTL (denticleless E3 ubiquitin protein ligase adapter): ExTRI2; PMID 23478445
- MCL1 (MCL1 apoptosis regulator, BCL2 family member): ExTRI2; PMID 33442232
- MYC (MYC proto-oncogene, bHLH transcription factor): ExTRI2; PMID 36245126, 22405651
- PMAIP1 (phorbol-12-myristate-13-acetate-induced protein 1): ExTRI2; PMID 33442232

Targets with no sign in the literature, given a positive sign by the database's default rules (2):
- FBXO31 (F-box protein 31): ExTRI2; PMID 34686346
- FBXW7 (F-box and WD repeat domain containing 7): ExTRI2; PMID 22405651

Regulator: UTP3 (UTP3 small subunit processome component)
